Automatic matches of the figure's words to Homo sapiens gene names (unchecked): PFKFB2, PFKFB3, PFKFB4, PDHA1, PDHB, DLAT, ALDOA, ALDOC, CS, TPI1, PGK1, IDH2, IDH3A, IDH3B, IDH3G, OGDH, DLD, SUCLG2, LDHA, ACO2, MDH2, SDHB, SDHC, SDHD, HK1, PFKL, HK2, HK3, GPI, ENO1, PFKP, ENO2, ENO3

Paper: PMC5375627
Pathway figure: Induction of glycolytic and tricarboxylic acid cycle enzymes by M-CSF and GM-CSF
